ZDB-PUB-190214-10 cftr in bacteria infection
Organism: Danio rerio
Type: Gene Ontology causal activity model
Gene products: cftr

Activities:
1. activity of cftr [mutant phenotype: PMID 30759393]
   is causally upstream of or within defense response to bacterium [mutant phenotype: PMID 30759393]